# KEMPEMA_SLWF_DN

Organism: Arabidopsis thaliana
Source: PlantGSEA

Down-expression levels of glucosinolate-metabolism and primary sulfur-metabolism genes in response to SLWF (Table 3 PubmedID:17189325)

Genes (28):
- AKN2 (APS-kinase 2)
- APK (APS kinase)
- APK3 (adenosine-5'-phosphosulfate (APS) kinase 3)
- APR1 (APS reductase 1)
- APS2 (Pseudouridine synthase/archaeosine transglycosylase-like family protein)
- APS3 (Pseudouridine synthase/archaeosine transglycosylase-like family protein)
- AT2G03750 (P-loop containing nucleoside triphosphate hydrolases superfamily protein)
- CBL (cystathionine beta-lyase)
- CS26 (cysteine synthase 26)
- CYP79B3 (cytochrome P450, family 79, subfamily B, polypeptide 3)
- CYP79F1 (cytochrome p450 79f1)
- CYP83A1 (cytochrome P450, family 83, subfamily A, polypeptide 1)
- CYSD1 (cysteine synthase D1)
- ESP
- GSH1 (glutamate-cysteine ligase)
- GSH2 (glutathione synthetase 2)
- MAM1 (methylthioalkylmalate synthase 1)
- MS2 (methionine synthase 2)
- MTO1 (Pyridoxal phosphate (PLP)-dependent transferases superfamily protein)
- OASA1 (O-acetylserine (thiol) lyase (OAS-TL) isoform A1)
- OASB (O-acetylserine (thiol) lyase B)
- OASC (O-acetylserine (thiol) lyase isoform C)
- SIR (sulfite reductase)
- SOT12 (sulfotransferase 12)
- SOT18 (desulfo-glucosinolate sulfotransferase 18)
- ST2B (sulfotransferase 2B)
- ST4A (sulfotransferase 4A)
- TGG2 (glucoside glucohydrolase 2)

Collection: Literature
